Lutetium (177Lu) chloride
KEGG drug D10828
Also called: EndolucinBeta (TN); Illuzyce (TN)

Properties
  Formula: Lu. 3Cl
  Exact mass: 281.8503
  Mol weight: 281.32

Efficacy
  Diagnostic aid, Radioactive agent

Classification
  New drug approvals in Europe [br08329.html] > European public assessment reports (EPAR) authorised medicine
  New drug approvals in the USA, Europe and Japan [br08328.html] > Approval dates by FDA, EMA and PMDA

Cross-references
  CAS: 16434-14-3
  PubChem: 319902628
